Relations of Homo sapiens PCK1 in Comparative Toxicogenomics Database, through Pathway Commons
This database curates links between chemicals and genes. Its gene-to-gene pairs are inferred by rule, often only because both genes are linked to the same chemical, so the cited papers may not show a direct effect.

PCK1 has its expression controlled by CEBPA [PMID 32623605]; INS [PMID 28628672]; NOG [PMID 27188386]; NR1I2 [PMID 24204015]; PPARA [PMID 16197558, 19710929]; PPARD [PMID 16197558]; PPARG [PMID 10913147, 11779849, 12754525, 16197558, 16380219, 17684114]; SGK2 [PMID 24204015].
PCK1 has its state changed by ADCYAP1 [PMID 19926922, 21768169]; ADCYAP1R1 [PMID 19926922, 21768169]; ADIPOQ [PMID 19081562, 21768169]; AKR1C3 [PMID 19010312, 20036328, 21768169]; AKR1C4 [PMID 21570127, 21768169]; BMP15 [PMID 21768169, 22366471]; BMP2 [PMID 20639315, 21768169, 23313114]; CGA [PMID 19501113, 20378682, 20926582, 21768169, 22451503]; CGB3 [PMID 8263139, 16085667, 18191855, 18832102, 19368227, 19541795 and 13 more]; CGB5 [PMID 8263139, 16085667, 18191855, 18832102, 19368227, 19541795 and 13 more]; CGB8 [PMID 8263139, 16085667, 18191855, 18832102, 19368227, 19541795 and 13 more]; COMT [PMID 15288375, 21768169]; CRH [PMID 17170093, 21768169]; CX3CL1 [PMID 18292196, 21768169]; CXCL8 [PMID 25435355, 28238931]; CYP11A1 [PMID 11502818, 15819722, 21768169]; CYP19A1 [PMID 9435150, 16024248, 16030167, 16054388, 16569475, 21259292 and 4 more]; CYP1A1 [PMID 21768169, 31374317]; CYP2C19 [PMID 9714305, 21768169]; ESR1 [PMID 16061840, 21768169]; ESRRA [PMID 20351196, 21768169]; F2 [PMID 21768169, 22207716]; F2R [PMID 21768169, 22207716]; F2RL3 [PMID 21768169, 22207716]; FGF8 [PMID 21768169].
PCK1 has its state changed by FGF9 [PMID 21768169, 22798350, 22872763]; FSHB [PMID 8263139, 17028438, 17099214, 17656051, 18325989, 18511507 and 23 more]; GDF9 [PMID 21768169, 22366471]; GNRH1 [PMID 19261682, 21768169]; GSTA1 [PMID 21768169, 23650189]; GSTA3 [PMID 18426392, 21768169, 23650189]; HSD17B1 [PMID 16054388, 18855374, 21768169]; HSD17B12 [PMID 16166196, 17280614, 17641292, 21768169]; HSD17B2 [PMID 16054388, 21768169]; HSD17B4 [PMID 16054388, 21768169]; HSD17B7 [PMID 16054388, 21768169]; HSD3B1 [PMID 16054388, 21768169]; HSPA1A [PMID 25435355, 31730894]; IGF1 [PMID 17656051, 19081562, 21239528, 21315524, 21768169, 21885231 and 4 more]; IGF2 [PMID 21768169, 24055520]; LEP [PMID 19849856, 21768169]; LEPR [PMID 19849856, 21768169]; LHB [PMID 8263139, 16740971, 17154301, 19394185, 19617652, 19926922 and 9 more]; NAMPT [PMID 21768169, 23315983]; NOG [PMID 20639315, 21768169]; NR5A1 [PMID 20045459, 21768169]; PAEP [PMID 15852231, 21768169]; PAPPA [PMID 20130263, 21768169]; POMC [PMID 19489000, 21332028, 21768169]; PRL [PMID 2943108, 12650681, 21768169].
PCK1 has its state changed by RAD50 [PMID 21520325, 21768169]; SMAD2 [PMID 21768169]; SMAD3 [PMID 21768169]; SULT1E1 [PMID 21768169]; TGFB1 [PMID 18511507, 18635743, 21768169]; TNF [PMID 16030167, 16891052, 19092986, 21768169]; VIP [PMID 19926922, 21768169].
PCK1 is affected by 17beta-estradiol [PMID 20106945, 21768169]; 2,3,7,8-tetrachlorodibenzodioxine [PMID 11882352, 15703265, 15800033, 16054898, 16267337, 16906519 and 22 more]; 3,3',5-triiodo-L-thyronine [PMID 21815645, 23209300, 30209975]; 3-isobutyl-1-methyl-7H-xanthine [PMID 28628672]; 4,4'-sulfonyldiphenol [PMID 27685785, 28946120, 31121516, 33297965, 34186270]; Aluminum [PMID 31945389]; Arsenic [PMID 19818359]; Arsenic Trioxide [PMID 33634982]; Bisphenol B [PMID 34186270]; CGP 52608 [PMID 28238834]; Clofop [PMID 16197558]; GW 4064 [PMID 23371517, 30611723]; GW 501516 [PMID 16197558]; GW 7647 [PMID 30611723]; Glucose [PMID 17446233, 36156098]; MeIQ [PMID 37005939]; MeIQx [PMID 37005939]; Mitotane [PMID 31312845]; Monobutylphthalate [PMID 34273429]; N-Nitrosopyrrolidine [PMID 32234424]; O-methyleugenol [PMID 32234424]; PhIP [PMID 15215175, 37005939]; Resveratrol [PMID 23557933]; Rosiglitazone [PMID 9518257, 12554792, 14739078, 19211718, 19452630, 21515302 and 5 more]; Zinc deficiency [PMID 18593933].
PCK1 is affected by aflatoxin B1 [PMID 19770486, 20106945, 22100608, 33354967]; antimycin A [PMID 33512557]; azathioprine [PMID 22623647]; benzo[a]pyrene [PMID 20106945, 21632981, 21715664, 22316170, 25435355, 27901495 and 1 more]; betulin [PMID 34500009]; bis(2-ethylhexyl) phthalate [PMID 30565266, 37703926]; bisphenol A [PMID 34186270]; bisphenol F [PMID 34186270]; cadmium atom [PMID 35301059]; carbamazepine [PMID 24752500]; ciglitazone [PMID 16197558]; clemizole [PMID 31312845]; clopidogrel [PMID 31312845]; colforsin daropate hydrochloride [PMID 30364229]; copper(II) sulfate [PMID 18579281, 19549813]; curcumin [PMID 17198877]; cyclosporin A [PMID 20106945, 25562108]; dexamethasone [PMID 1371108, 15919808, 17446233, 23166830, 25047013, 26616219 and 3 more]; dibutyl phthalate [PMID 37703926]; diclofenac [PMID 24752500]; dioxygen [PMID 22535156]; dorsomorphin [PMID 22062806, 27188386]; endosulfan [PMID 26615145, 29391264, 31520823]; farnesol [PMID 30611723]; fenofibrate [PMID 25572481].
PCK1 is affected by folic acid [PMID 21867686]; ginsenoside Re [PMID 21971952]; ginsenoside Rg2 [PMID 22062806]; hydrogen peroxide [PMID 20044591]; indometacin [PMID 28628672]; ivermectin [PMID 32959892]; leflunomide [PMID 28988120, 30364229]; menadione [PMID 20044591]; metformin [PMID 24428821, 31324951]; methotrexate [PMID 17400583]; mifepristone [PMID 34273429]; obeticholic acid [PMID 27939613]; oleic acid [PMID 9518257, 30611723]; p-Coumaric acid [PMID 34342938]; p-coumaric acid [PMID 34342938]; panobinostat [PMID 27188386]; paracetamol [PMID 21420995, 26690555, 29067470]; perfluorooctane-1-sulfonic acid [PMID 32588087]; perfluorooctanoic acid [PMID 21723365, 27153767, 28511854, 32588087]; phenobarbital [PMID 16510358, 19363144, 19482888, 21768169]; pirinixic acid [PMID 19710929]; procyanidin B1 [PMID 34342938]; progesterone [PMID 21768169]; quercetin [PMID 21356098, 21632981]; quinolin-8-ol [PMID 21632981].
PCK1 is affected by rifampicin [PMID 24204015, 34689256]; silicon dioxide [PMID 23806026, 25895662]; sodium acetate trihydrate [PMID 36156098]; sodium arsenite [PMID 17350061, 24866292, 25610880, 29301061, 31532247, 37956786]; sulconazole [PMID 31312845]; teriflunomide [PMID 30364229]; trichostatin A [PMID 24935251]; triphenyl phosphate [PMID 28934090]; troglitazone [PMID 12732648, 28934090]; urethane [PMID 28818685]; valproic acid [PMID 24935251, 29154799, 32623605, 35594946].
PCK1 is in a complex with HNF4A; RORA.